4-hydroxyproline degradation I

Organism: Mus musculus
Source: MouseCyc (gene list; steps from MetaCyc)

Identifier: HYDROXYPRODEG-PWY
Synonyms: trans-4-hydroxy-L-proline degradation I,4-hydroxyproline degradation
Pathway class: hydroxy-L-proline Degradation
Expected taxonomic range: Metazoa

Steps:
1. 2 trans-4-hydroxy-L-proline + dioxygen => 2 H+ + 2 (3R,5S)-3-hydroxy-1-pyrroline-5-carboxylate + 2 H2O (EC 1.5.99; HYDROXYPRODEHYDROG-RXN)
2. (3R,5S)-3-hydroxy-1-pyrroline-5-carboxylate + NAD+ + 2 H2O => H+ + erythro-4-hydroxy-L-glutamate + NADH (EC 1.5.1.12; HYDROXYPYRROLINEDEH-RXN)
3. 2-oxoglutarate + erythro-4-hydroxy-L-glutamate => L-glutamate + (4R)-4-hydroxy-2-oxoglutarate (EC 2.6.1.23; 4-HYDROXYGLUTAMATE-AMINOTRANSFERASE-RXN)
4. (4R)-4-hydroxy-2-oxoglutarate <=> glyoxylate + pyruvate (EC 4.1.3.16; 4OH2OXOGLUTARALDOL-RXN)

Genes (4): Got1, Got1l1, Prodh2, Prodh
